TRIM21/Ro52 - Roles in Innate Immunity and Autoimmune Disease
TRIM21/Ro52 - Roles in Innate Immunity and Autoimmune Disease. Esther L. Jones, et al. Front Immunol. 2021;12:738473. PMC8450407, F3

TRIM21 and IFN signalling. (A) TRIM21 expression is upregulated by IFN-I and IFN-II signalling. IFN-I signalling involves JAK/STAT phosphorylation and ISGF3 complex formation for early IRF expression. Nuclear translocation of IRF1/2 and binding to the ISRE leads to expression of IFN-stimulated genes including TRIM21. IFN-II signalling also occurs via JAK/STAT signalling, leading to formation of the GAF complex. This binds to GAS elements for IRF1 expression and subsequent TRIM21 expression. TRIM21 upregulation is inhibited by IRF4 and IRF8, although much of the upstream signalling pathway remains to be fully elucidated. (B) After upregulation, TRIM21 downregulates the IFN-I response via ubiquitination of IRF7, IRF5 and possibly IRF3. (C) TRIM21 enhances proinflammatory macrophage cytokine expression after IRF8 ubiquitination.

Possible Homo sapiens genes, matched automatically to the figure's text: IRF7, IRF3, JAK2, IRF1, JAK1, STAT1, TRIM21, IRF5, IRF9, IRF2, STAT2, TYK2, IRF8, IRF4, TLR9
